hyperforin dicyclohexylammonium
Homo sapiens, Comparative Toxicogenomics Database, MeSH C559745

Hyperforin dicyclohexylammonium results in increased expression of protein:
- BBC3, BCL2L11, BID, BOK, CDKN1B, TP53 (PMID 21376709)

Hyperforin dicyclohexylammonium results in increased cleavage of protein:
- CASP3, CASP9, MCL1 (PMID 21376709)

Hyperforin dicyclohexylammonium results in decreased expression of protein:
- BCL2, BCL2L1 (PMID 21376709)

Hyperforin dicyclohexylammonium results in increased activity of protein:
- CASP8 (PMID 21376709)

Hyperforin dicyclohexylammonium affects the localization of protein:
- CYCS (PMID 21376709)
